MTNR1B homodimer complex (Melatonin receptor type 1B, MTNR1B, UniProt P49286)

Organism: Homo sapiens

Function:
High affinity receptor for melatonin. Likely to mediates the reproductive and circadian actions of melatonin. The activity of this receptor is mediated by pertussis toxin sensitive G proteins that inhibit adenylate cyclase activity